MNXR200677: reaction in the MetaNetX namespace

Reaction: 5'-Phospho-[mRNA] + NAD(+) = a 5'-NAD-capped-[mRNA] + H2O
Not balanced or not checked.
Compounds:
- 5'-Phospho-[mRNA] (MNXM12290; keggC:C20863), C15H26O19P3*3, charge 0, SMILES [*][C@@H]1O[C@H](COP(=O)(O)O[C@H]2[C@@H](O)[C@H]([*])O[C@@H]2COP(=O)(O)O[C@H]2[C@@H](O)[C@H]([*])O[C@@H]2COP(=O)(O)O)[C@@H](O)[C@H]1O
- NAD(+) (MNXM8; chebi:57540), C21H26N7O14P2, charge -1, SMILES NC(=O)C1=CC=C[N+]([C@@H]2O[C@H](COP(=O)([O-])OP(=O)([O-])OC[C@H]3O[C@@H](N4C=NC5=C4N=CN=C5N)[C@H](O)[C@@H]3O)[C@@H](O)[C@H]2O)=C1
- a 5'-NAD-capped-[mRNA] (MNXM1562667; metacycM:A-5-prime-NAD-capped-mRNA), C26H32N7O23P4*2, charge -3, SMILES [*]OP(=O)([O-])O[C@H]1[C@@H](O)[C@H]([*])O[C@@H]1COP(=O)([O-])O[C@H]1[C@@H](O)[C@H](N2C=NC3=C2N=CN=C3N)O[C@@H]1COP(=O)([O-])OP(=O)([O-])OC[C@H]1O[C@@H]([N+]2=CC(C(N)=O)=CC=C2)[C@H](O)[C@@H]1O
- H2O (WATER; mnx:WATER), H2O, charge 0, SMILES [H]O[H]

The same reaction in each source database:
- MetaCyc RXN66-684: a 5'-NAD-capped-[mRNA] + H2O => a 5'-phospho-[mRNA] + NAD+ + H+
